ZDHHC6 (zinc finger, DHHC-type containing 6)
Signalling relations curated in SPIKE. Organism: Homo sapiens.

Interacts with: GOT2 (IP) [PMID 16169070]